Curated chemical-gene interactions, Comparative Toxicogenomics Database
Organism: Oncorhynchus mykiss

The compound results in decreased expression of mRNA:
- GSTP1 (PMID 21703361)

Compound: Medetomidine (MeSH D020926)
